ACTL6A (actin like 6A)
Homo sapiens, PhosphoSitePlus regulatory sites

UniProt: O96019

Modified sites with a known effect (3):
- S86 phosphorylation: RENMEAIsPLKNGMV | domain Actin | function: molecular association, regulation | process: apoptosis, induced; transcription, induced | protein binding: RASSF6 (induced) | PMID 34898277
- S195 phosphorylation: LQQGIVKsPLAGDFI | domain Actin | function: molecular association, regulation | process: apoptosis, induced; transcription, induced | protein binding: RASSF6 (induced) | PMID 34898277
- S233 phosphorylation: KEAVREGsPANWKRK | domain Actin | function: molecular association, regulation | process: apoptosis, induced; transcription, induced | protein binding: RASSF6 (induced) | PMID 34898277
